Zhuang2011 - Ecoli FBA with membrane economics (BioModels MODEL1105030000): Nucleotide Salvage Pathway
Organism: Escherichia coli
131 reactions and 67 genes.

1. 2 3 cyclic nucleotide phosphodiesterase UMP  periplasm, EC 3.1.4.16
   2-3-Cyclic-UMP + H2O => 3-UMP + H  (periplasm)
   Genes: cpdB

2. 3 nucleotidase UMP  periplasm, EC 3.1.3.6
   3-UMP + H2O => Phosphate + Uridine  (periplasm)
   Genes: cpdB

3. 2 3 cyclic nucleotide phosphodiesterase CMP  periplasm, EC 3.1.4.16
   2-3-Cyclic-CMP + H2O => 3-cmp + H  (periplasm)
   Genes: cpdB

4. 3 nucleotidase CMP  periplasm, EC 3.1.3.6
   3-cmp + H2O => Cytidine + Phosphate  (periplasm)
   Genes: cpdB

5. 2 3 cyclic nucleotide phosphodiesterase AMP  periplasm, EC 3.1.4.16
   2-3-Cyclic-AMP + H2O => 3-AMP + H  (periplasm)
   Genes: cpdB

6. 3 nucleotidase AMP  periplasm, EC 3.1.3.6
   3-AMP + H2O => Adenosine + Phosphate  (periplasm)
   Genes: cpdB

7. 2 3 cyclic nucleotide phosphodiesterase GMP  periplasm, EC 3.1.4.16
   2-3-Cyclic-GMP + H2O => 3-GMP + H  (periplasm)
   Genes: cpdB

8. 3 nucleotidase GMP  periplasm, EC 3.1.3.6
   3-GMP + H2O => Guanosine + Phosphate  (periplasm)
   Genes: cpdB

9. adenylate kinase, EC 2.7.4.3
   AMP + ATP <=> 2 ADP  (cytoplasm)
   Genes: adk

10. adentylate kinase GTP, EC 2.7.4.10, 2.7.4.4
   AMP + GTP <=> ADP + GDP  (cytoplasm)
   Genes: adk

11. adenylate cyclase, EC 4.6.1.1
   ATP => cAMP + Diphosphate  (cytoplasm)
   Genes: cyaA

12. 3 5 cyclic nucleotide phosphodiesterase, EC 3.1.4.17, 3.1.4.53
   cAMP + H2O => AMP + H  (cytoplasm)
   Genes: dosP

13. ADPribose diphosphatase, EC 3.6.1.13
   ADPribose + H2O => AMP + 2 H + alpha-D-Ribose-5-phosphate  (cytoplasm)
   Genes: nudE

14. AMP nucleosidase, EC 3.2.2.4
   AMP + H2O => Adenine + alpha-D-Ribose-5-phosphate  (cytoplasm)
   Genes: amn

15. adenine deaminase, EC 3.5.4.2
   Adenine + H2O + H => Hypoxanthine + Ammonium  (cytoplasm)
   Genes: adeD

16. hypoxanthine dehydrogenase, EC 1.17.1.4
   H2O + Hypoxanthine + Nicotinamide-adenine-dinucleotide => H + Nicotinamide-adenine-dinucleotide--reduced + Xanthine  (cytoplasm)
   Genes: xdhA and xdhB and xdhC

17. purine nucleoside phosphorylase Xanthosine, EC 2.4.2.-, 2.4.2.1
   Phosphate + Xanthosine <=> alpha-D-Ribose-1-phosphate + Xanthine  (cytoplasm)
   Genes: xapA

18. purine nucleoside phosphorylase Adenosine, EC 2.4.2.1
   Adenosine + Phosphate <=> Adenine + alpha-D-Ribose-1-phosphate  (cytoplasm)
   Genes: deoD

19. adenine phosphoribosyltransferase, EC 2.4.2.7, 2.4.2.8
   Adenine + 5-Phospho-alpha-D-ribose-1-diphosphate => AMP + Diphosphate  (cytoplasm)
   Genes: apt

20. purine nucleoside phosphorylase Deoxyadenosine, EC 2.4.2.1
   Deoxyadenosine + Phosphate <=> 2-Deoxy-D-ribose-1-phosphate + Adenine  (cytoplasm)
   Genes: deoD

21. deoxyuridine phosphorylase, EC 2.4.2.1, 2.4.2.2, 2.4.2.3
   Deoxyuridine + Phosphate <=> 2-Deoxy-D-ribose-1-phosphate + Uracil  (cytoplasm)
   Genes: deoA or deoD

22. purine nucleoside phosphorylase Deoxyguanosine, EC 2.4.2.1, 2.4.2.4
   Deoxyguanosine + Phosphate <=> 2-Deoxy-D-ribose-1-phosphate + Guanine  (cytoplasm)
   Genes: xapA or deoD

23. purine nucleoside phosphorylase Deoxyinosine, EC 2.4.2.1, 2.4.2.4
   Deoxyinosine + Phosphate <=> 2-Deoxy-D-ribose-1-phosphate + Hypoxanthine  (cytoplasm)
   Genes: xapA or deoD

24. thymidine phosphorylase, EC 2.4.2.2, 2.4.2.4
   Phosphate + Thymidine <=> 2-Deoxy-D-ribose-1-phosphate + Thymine  (cytoplasm)
   Genes: deoA

25. hypoxanthine phosphoribosyltransferase Hypoxanthine, EC 2.4.2.8
   Hypoxanthine + 5-Phospho-alpha-D-ribose-1-diphosphate => IMP + Diphosphate  (cytoplasm)
   Genes: gpt or hpt

26. 5 nucleotidase IMP, EC 3.1.3.5, 3.1.3.99
   H2O + IMP => Inosine + Phosphate  (cytoplasm)
   Genes: umpG

27. Inosine hydrolase, EC 3.2.2.1, 3.2.2.2, 3.2.2.8
   H2O + Inosine => Hypoxanthine + D-Ribose  (cytoplasm)
   Genes: rihC

28. purine nucleoside phosphorylase Inosine, EC 2.4.2.1, 2.4.2.15
   Inosine + Phosphate <=> Hypoxanthine + alpha-D-Ribose-1-phosphate  (cytoplasm)
   Genes: xapA or deoD

29. purine nucleoside phosphorylase Guanosine, EC 2.4.2.1, 2.4.2.15
   Guanosine + Phosphate <=> Guanine + alpha-D-Ribose-1-phosphate  (cytoplasm)
   Genes: xapA or deoD

30. guanine deaminase, EC 3.5.4.3
   Guanine + H2O + H => Ammonium + Xanthine  (cytoplasm)
   Genes: guaD

31. xanthine dehydrogenase, EC 1.17.1.4
   H2O + Nicotinamide-adenine-dinucleotide + Xanthine => H + Nicotinamide-adenine-dinucleotide--reduced + Urate  (cytoplasm)
   Genes: xdhA and xdhB and xdhC

32. xanthine phosphoribosyltransferase, EC 2.4.2.22, 2.4.2.8
   5-Phospho-alpha-D-ribose-1-diphosphate + Xanthine => Diphosphate + Xanthosine-5-phosphate  (cytoplasm)
   Genes: gpt

33. 5 nucleotidase XMP, EC 3.1.3.5
   H2O + Xanthosine-5-phosphate => Phosphate + Xanthosine  (cytoplasm)
   Genes: umpG

34. Xanthosine hydrolase, EC 3.2.2.1
   H2O + Xanthosine => D-Ribose + Xanthine  (cytoplasm)
   Genes: rihC

35. guanine phosphoribosyltransferase, EC 2.4.2.22, 2.4.2.7, 2.4.2.8
   Guanine + 5-Phospho-alpha-D-ribose-1-diphosphate => GMP + Diphosphate  (cytoplasm)
   Genes: gpt or hpt

36. guanylate kinase GMPATP, EC 2.7.4.8
   ATP + GMP <=> ADP + GDP  (cytoplasm)
   Genes: gmk

37. 5 nucleotidase GMP, EC 3.1.3.5
   GMP + H2O => Guanosine + Phosphate  (cytoplasm)
   Genes: umpG

38. guanosine kinase, EC 2.7.1.73
   ATP + Guanosine => ADP + GMP + H  (cytoplasm)
   Genes: gsk

39. pyrimidine nucleoside phosphorylase uracil, EC 2.4.2.2, 2.4.2.3
   Phosphate + Uridine <=> alpha-D-Ribose-1-phosphate + Uracil  (cytoplasm)
   Genes: udp

40. uracil phosphoribosyltransferase, EC 2.4.2.9
   5-Phospho-alpha-D-ribose-1-diphosphate + Uracil => Diphosphate + UMP  (cytoplasm)
   Genes: upp

41. 5 nucleotidase UMP, EC 3.1.3.5
   H2O + UMP => Phosphate + Uridine  (cytoplasm)
   Genes: yjjG or umpG

42. uridine kinase GTPUridine, EC 2.7.1.48
   GTP + Uridine => GDP + H + UMP  (cytoplasm)
   Genes: udk

43. UMP kinase, EC 2.7.4.14, 2.7.4.22, 2.7.4.4
   ATP + UMP <=> ADP + UDP  (cytoplasm)
   Genes: cmk or pyrH

44. insosine kinase, EC 2.7.1.73
   ATP + Inosine => ADP + H + IMP  (cytoplasm)
   Genes: gsk

45. Ap4A hydrolase, EC 3.6.1.41
   P1-P4-Bis-5-adenosyl-tetraphosphate + H2O => 2 ADP + 2 H  (cytoplasm)
   Genes: apaH

46. Ap5A hydrolase, EC 3.6.1.61
   P1-P5-Bis-5-adenosyl-pentaphosphate + H2O => ADP + ATP + 2 H  (cytoplasm)
   Genes: apaH

47. ATP amine hydrolysis spontaneous, EC 3.5.4.17, 3.5.4.18
   ATP + H2O + H => ITP + Ammonium  (cytoplasm)
   Genes: none (spontaneous)

48. adentylate kinase ITP
   AMP + ITP <=> ADP + IDP  (cytoplasm)
   Genes: adk

49. nucleoside triphosphatase ITP, EC 3.6.1, 3.6.1.5
   H2O + ITP => H + IDP + Phosphate  (cytoplasm)
   Genes: yjjX or rsgA

50. Nucleoside triphosphate pyrophosphorylase itp, EC 3.6.1.-, 3.6.1.8, 3.6.1.9
   H2O + ITP => H + IMP + Diphosphate  (cytoplasm)
   Genes: rdgB

51. CMP nucleosidase, EC 3.2.2.10
   CMP + H2O => Cytosine + alpha-D-Ribose-5-phosphate  (cytoplasm)

52. Cytosine deaminase, EC 3.5.4.1
   Cytosine + H2O + H => Ammonium + Uracil  (cytoplasm)
   Genes: codA

53. cytidylate kinase CMP, EC 2.7.4.14, 2.7.4.25
   ATP + CMP <=> ADP + CDP  (cytoplasm)
   Genes: cmk

54. nucleoside diphosphate kinase ATPCDP, EC 2.7.4.6
   ATP + CDP <=> ADP + CTP  (cytoplasm)
   Genes: adk or ndk

55. nucleoside triphosphatase CTP, EC 3.6.1.15, 3.6.1.5
   CTP + H2O => CDP + H + Phosphate  (cytoplasm)
   Genes: rsgA

56. ribonucleoside diphosphate reductase CDP, EC 1.17.4.1
   CDP + Reduced-thioredoxin => dCDP + H2O + Oxidized-thioredoxin  (cytoplasm)
   Genes: ((nrdA and nrdB) and trxC) or ((nrdA and nrdB) and trxA)

57. cytidylate kinase dCMP, EC 2.7.4.13, 2.7.4.14, 2.7.4.25
   ATP + dCMP <=> ADP + dCDP  (cytoplasm)
   Genes: cmk

58. nucleoside diphosphate kinase ATPdCDP, EC 2.7.4.6
   ATP + dCDP <=> ADP + dCTP  (cytoplasm)
   Genes: ndk or adk

59. dCTP deaminase, EC 3.5.4.13
   dCTP + H2O + H => dUTP + Ammonium  (cytoplasm)
   Genes: dcd

60. dUTP diphosphatase, EC 3.6.1.-, 3.6.1.23, 3.6.1.9
   dUTP + H2O => dUMP + H + Diphosphate  (cytoplasm)
   Genes: nudI or dut

61. 5 nucleotidase dUMP, EC 3.1.3.5, 3.1.3.89
   dUMP + H2O => Deoxyuridine + Phosphate  (cytoplasm)
   Genes: yfbR or umpG or yjjG

62. deoxyuridine kinase ATPDeoxyuridine, EC 2.7.1.145, 2.7.1.21
   ATP + Deoxyuridine => ADP + dUMP + H  (cytoplasm)
   Genes: tdk

63. thymidylate synthase, EC 2.1.1.45
   dUMP + 5-10-Methylenetetrahydrofolate => 7-8-Dihydrofolate + dTMP  (cytoplasm)
   Genes: thyA

64. dTMP kinase, EC 2.7.4.12, 2.7.4.13, 2.7.4.9
   ATP + dTMP <=> ADP + dTDP  (cytoplasm)
   Genes: tmk

65. nucleoside diphosphate kinase ATPdTDP, EC 2.7.4.6
   ATP + dTDP <=> ADP + dTTP  (cytoplasm)
   Genes: ndk or adk

66. Nucleoside triphosphate pyrophosphorylase dttp, EC 3.6.1.19, 3.6.1.9
   dTTP + H2O => dTMP + H + Diphosphate  (cytoplasm)
   Genes: nudI or mazG

67. 5 nucleotidase dTMP, EC 3.1.3.35, 3.1.3.5, 3.1.3.89
   dTMP + H2O => Phosphate + Thymidine  (cytoplasm)
   Genes: yfbR or umpG or yjjG

68. thymidine kinase ATPthymidine, EC 2.7.1.145, 2.7.1.21
   ATP + Thymidine => ADP + dTMP + H  (cytoplasm)
   Genes: tdk

69. uridylate kinase dUMP, EC 2.7.4.13, 2.7.4.4, 2.7.4.9
   ATP + dUMP <=> ADP + dUDP  (cytoplasm)
   Genes: pyrH

70. nucleoside diphosphate kinase ATPdUDP, EC 2.7.4.6
   ATP + dUDP <=> ADP + dUTP  (cytoplasm)
   Genes: adk or ndk

71. Nucleoside triphosphate pyrophosphorylase dctp, EC 3.6.1.12, 3.6.1.65, 3.6.1.9
   dCTP + H2O => dCMP + H + Diphosphate  (cytoplasm)
   Genes: mazG or nudI or nudG

72. 5 nucleotidase dCMP, EC 3.1.3.5, 3.1.3.89
   dCMP + H2O => Deoxycytidine + Phosphate  (cytoplasm)
   Genes: umpG or yfbR

73. deoxycytidine deaminase, EC 3.5.4.5
   Deoxycytidine + H2O + H => Deoxyuridine + Ammonium  (cytoplasm)
   Genes: cdd

74. ribonucleoside diphosphate reductase CDP  glutaredoxin
   CDP + glutaredoxin-reduced => dCDP + glutaredoxin-oxidized + H2O  (cytoplasm)
   Genes: (grxD and (nrdE and nrdF)) or (grxB and (nrdE and nrdF)) or (grxA and (nrdE and nrdF)) or (grxC and (nrdE and nrdF))

75. Nucleoside triphosphate pyrophosphorylase ctp, EC 3.6.1.65, 3.6.1.8, 3.6.1.9
   CTP + H2O => CMP + H + Diphosphate  (cytoplasm)
   Genes: mazG or nudG

76. ribonucleoside triphosphate reductase CTP  flavodoxin
   CTP + flavodoxin-reduced => dCTP + flavodoxin-oxidized + H2O  (cytoplasm)
   Genes: (fldB and nrdD) or (fldA and fpr and nrdD and nrdG) or (fldA and nrdD) or (fldB and fpr and nrdD and nrdG)

77. Gp4G hydrolase
   P1-P4-Bis-5-guanosyl-tetraphosphate + H2O => 2 GDP + 2 H  (cytoplasm)
   Genes: apaH

78. GTP amine hydrolysis spontaneous
   GTP + H2O + H => Ammonium + XTP  (cytoplasm)
   Genes: none (spontaneous)

79. nucleoside triphosphatase XTP, EC 3.6.1
   H2O + XTP => H + Phosphate + XDP  (cytoplasm)
   Genes: yjjX

80. Nucleoside triphosphate pyrophosphorylase xtp, EC 3.6.1.-, 3.6.1.66
   H2O + XTP => H + Diphosphate + Xanthosine-5-phosphate  (cytoplasm)
   Genes: rdgB

81. nucleoside diphosphate kinase ATPGDP, EC 2.7.4.6
   ATP + GDP <=> ADP + GTP  (cytoplasm)
   Genes: adk or ndk

82. nucleoside diphosphate kinase ATPUDP, EC 2.7.4.6
   ATP + UDP <=> ADP + UTP  (cytoplasm)
   Genes: adk or ndk

83. Nucleoside triphosphate pyrophosphorylase utp, EC 3.6.1.8, 3.6.1.9
   H2O + UTP => H + Diphosphate + UMP  (cytoplasm)
   Genes: mazG

84. ribonucleoside triphosphate reductase UTP  flavodoxin
   flavodoxin-reduced + UTP => dUTP + flavodoxin-oxidized + H2O  (cytoplasm)
   Genes: (fldA and fpr and nrdD and nrdG) or (fldB and nrdD) or (fldA and nrdD) or (fldB and fpr and nrdD and nrdG)

85. nicotinate nucleotide adenylyltransferase, EC 2.7.7.1, 2.7.7.18
   ATP + H + Nicotinate-D-ribonucleotide <=> Deamino-NAD + Diphosphate  (cytoplasm)
   Genes: nadD

86. 5 nucleotidase XMP, EC 3.1.3.5
   H2O + Xanthosine-5-phosphate => Phosphate + Xanthosine  (periplasm)
   Genes: ushA or aphA

87. 5 nucleotidase IMP, EC 3.1.3.5, 3.1.3.99
   H2O + IMP => Inosine + Phosphate  (periplasm)
   Genes: aphA or ushA

88. 5 nucleotidase dIMP  periplasm
   dIMP + H2O => Deoxyinosine + Phosphate  (periplasm)
   Genes: ushA or aphA

89. 5 nucleotidase dUMP, EC 3.1.3.5, 3.1.3.89
   dUMP + H2O => Deoxyuridine + Phosphate  (periplasm)
   Genes: ushA or aphA

90. 5 nucleotidase UMP, EC 3.1.3.5
   H2O + UMP => Phosphate + Uridine  (periplasm)
   Genes: aphA or ushA

91. 5 nucleotidase dCMP, EC 3.1.3.5, 3.1.3.89
   dCMP + H2O => Deoxycytidine + Phosphate  (periplasm)
   Genes: ushA or aphA

92. 5 nucleotidase CMP, EC 3.1.3.5, 3.1.3.91
   CMP + H2O => Cytidine + Phosphate  (cytoplasm)
   Genes: umpG

93. cytidine deaminase, EC 3.5.4.5
   Cytidine + H2O + H => Ammonium + Uridine  (cytoplasm)
   Genes: cdd

94. cytidine kinase GTP, EC 2.7.1.213, 2.7.1.48
   Cytidine + GTP => CMP + GDP + H  (cytoplasm)
   Genes: udk

95. 5 nucleotidase CMP, EC 3.1.3.5, 3.1.3.91
   CMP + H2O => Cytidine + Phosphate  (periplasm)
   Genes: aphA or ushA

96. 5 nucleotidase dTMP, EC 3.1.3.35, 3.1.3.5, 3.1.3.89
   dTMP + H2O => Phosphate + Thymidine  (periplasm)
   Genes: ushA or aphA

97. 5 nucleotidase dAMP, EC 3.1.3.5, 3.1.3.89
   dAMP + H2O => Deoxyadenosine + Phosphate  (periplasm)
   Genes: aphA or ushA

98. 5 nucleotidase AMP, EC 3.1.3.5
   AMP + H2O => Adenosine + Phosphate  (cytoplasm)
   Genes: umpG

99. Adenosine deaminase, EC 3.5.4.4
   Adenosine + H2O + H => Inosine + Ammonium  (cytoplasm)
   Genes: add

100. adenosine kinase, EC 2.7.1.20, 2.7.1.74
   Adenosine + ATP => ADP + AMP + H  (cytoplasm)
   Genes: adk

101. 5 nucleotidase AMP, EC 3.1.3.5
   AMP + H2O => Adenosine + Phosphate  (periplasm)
   Genes: ushA or aphA

102. 5 nucleotidase dGMP, EC 3.1.3.5, 3.1.3.89
   dGMP + H2O => Deoxyguanosine + Phosphate  (periplasm)
   Genes: ushA or aphA

103. 5 nucleotidase GMP, EC 3.1.3.5
   GMP + H2O => Guanosine + Phosphate  (periplasm)
   Genes: aphA or ushA

104. nucleoside triphosphatase ATP, EC 3.6.1.15, 3.6.1.3, 3.6.1.5
   ATP + H2O => ADP + H + Phosphate  (cytoplasm)
   Genes: hscC or rsgA

105. nucleoside triphosphatase GTP, EC 3.6.1.15, 3.6.1.5, 3.6.5.1
   GTP + H2O => GDP + H + Phosphate  (cytoplasm)
   Genes: rsgA

106. nucleoside triphosphatase GTP  periplasm, EC 3.6.1.15, 3.6.1.5, 3.6.5.1
   GTP + H2O => GDP + H + Phosphate  (periplasm)
   Genes: appA

107. Nucleoside triphosphate pyrophosphorylase gtp, EC 3.6.1.-, 3.6.1.8, 3.6.1.9
   GTP + H2O => GMP + H + Diphosphate  (cytoplasm)
   Genes: mutT or mazG

108. Nucleoside triphosphate pyrophosphorylase atp, EC 3.6.1.8, 3.6.1.9
   ATP + H2O => AMP + H + Diphosphate  (cytoplasm)
   Genes: mazG

109. Nucleoside triphosphate tripolyhydrolase
   GTP + H2O => Guanosine + Inorganic-triphosphate  (cytoplasm)
   Genes: dgt

110. ribonucleoside diphosphate reductase ADP, EC 1.17.4.1
   ADP + Reduced-thioredoxin => dADP + H2O + Oxidized-thioredoxin  (cytoplasm)
   Genes: ((nrdA and nrdB) and trxA) or ((nrdA and nrdB) and trxC)

111. deoxyadenylate kinase, EC 2.7.4.11, 2.7.4.13, 2.7.4.3
   ATP + dAMP <=> ADP + dADP  (cytoplasm)
   Genes: adk

112. nucleoside diphosphate kinase ATPdADP, EC 2.7.4.6
   ATP + dADP <=> ADP + dATP  (cytoplasm)
   Genes: ndk or adk

113. dATP amine hydrolysis spontaneous
   dATP + H2O + H => dITP + Ammonium  (cytoplasm)
   Genes: none (spontaneous)

114. nucleoside triphosphatase dITP
   dITP + H2O => dIDP + H + Phosphate  (cytoplasm)
   Genes: yjjX

115. Nucleoside triphosphate pyrophosphorylase ditp, EC 3.6.1.-, 3.6.1.66
   dITP + H2O => dIMP + H + Diphosphate  (cytoplasm)
   Genes: rdgB

116. 5 nucleotidase dIMP
   dIMP + H2O => Deoxyinosine + Phosphate  (cytoplasm)
   Genes: yfbR or umpG

117. Nucleoside triphosphate pyrophosphorylase datp, EC 3.6.1.19, 3.6.1.9
   dATP + H2O => dAMP + H + Diphosphate  (cytoplasm)
   Genes: mazG or nudB

118. 5 nucleotidase dAMP, EC 3.1.3.5, 3.1.3.89
   dAMP + H2O => Deoxyadenosine + Phosphate  (cytoplasm)
   Genes: yfbR or umpG

119. Deoxyadenosine deaminase, EC 3.5.4.4
   Deoxyadenosine + H2O + H => Deoxyinosine + Ammonium  (cytoplasm)
   Genes: add

120. ribonucleoside diphosphate reductase ADP  glutaredoxin
   ADP + glutaredoxin-reduced => dADP + glutaredoxin-oxidized + H2O  (cytoplasm)
   Genes: (grxD and (nrdE and nrdF)) or (grxA and (nrdE and nrdF)) or (grxB and (nrdE and nrdF)) or (grxC and (nrdE and nrdF))

121. ribonucleoside diphosphate reductase GDP, EC 1.17.4.1
   GDP + Reduced-thioredoxin => dGDP + H2O + Oxidized-thioredoxin  (cytoplasm)
   Genes: ((nrdA and nrdB) and trxC) or ((nrdA and nrdB) and trxA)

122. deoxyguanylate kinase dGMPATP, EC 2.7.4.12, 2.7.4.13, 2.7.4.8
   ATP + dGMP <=> ADP + dGDP  (cytoplasm)
   Genes: gmk

123. nucleoside diphosphate kinase ATPdGDP, EC 2.7.4.6
   ATP + dGDP <=> ADP + dGTP  (cytoplasm)
   Genes: ndk or adk

124. Nucleoside triphosphate pyrophosphorylase dgtp, EC 3.6.1.-, 3.6.1.19, 3.6.1.9
   dGTP + H2O => dGMP + H + Diphosphate  (cytoplasm)
   Genes: mazG or mutT

125. 5 nucleotidase dGMP, EC 3.1.3.5, 3.1.3.89
   dGMP + H2O => Deoxyguanosine + Phosphate  (cytoplasm)
   Genes: yfbR or umpG

126. Nucleoside triphosphate tripolyhydrolase, EC 3.1.5.1
   dGTP + H2O => Deoxyguanosine + Inorganic-triphosphate  (cytoplasm)
   Genes: dgt

127. ribonucleoside diphosphate reductase GDP  glutaredoxin
   GDP + glutaredoxin-reduced => dGDP + glutaredoxin-oxidized + H2O  (cytoplasm)
   Genes: (grxC and (nrdE and nrdF)) or (grxB and (nrdE and nrdF)) or (grxD and (nrdE and nrdF)) or (grxA and (nrdE and nrdF))

128. ribonucleoside diphosphate reductase UDP, EC 1.17.4.1
   Reduced-thioredoxin + UDP => dUDP + H2O + Oxidized-thioredoxin  (cytoplasm)
   Genes: ((nrdA and nrdB) and trxC) or ((nrdA and nrdB) and trxA)

129. ribonucleoside diphosphate reductase UDP  glutaredoxin
   glutaredoxin-reduced + UDP => dUDP + glutaredoxin-oxidized + H2O  (cytoplasm)
   Genes: (grxB and (nrdE and nrdF)) or (grxC and (nrdE and nrdF)) or (grxD and (nrdE and nrdF)) or (grxA and (nrdE and nrdF))

130. ribonucleoside triphosphate reductase ATP  flavodoxin
   ATP + flavodoxin-reduced => dATP + flavodoxin-oxidized + H2O  (cytoplasm)
   Genes: (fldB and fpr and nrdD and nrdG) or (fldB and nrdD) or (fldA and nrdD) or (fldA and fpr and nrdD and nrdG)

131. ribonucleoside triphosphate reductase GTP  flavodoxin
   flavodoxin-reduced + GTP => dGTP + flavodoxin-oxidized + H2O  (cytoplasm)
   Genes: (fldA and nrdD) or (fldB and nrdD) or (fldB and fpr and nrdD and nrdG) or (fldA and fpr and nrdD and nrdG)